EC 2.7.1.142: glycerol-3-phosphate-glucose phosphotransferase (BRENDA)
Reaction: sn-glycerol 3-phosphate + D-glucose = glycerol + D-glucose 6-phosphate
Class: Transferases > Transferring phosphorus-containing groups > Phosphotransferases with an alcohol group as acceptor
Synonyms: glycerol 3-phosphate:glucose transphosphorylase, glycerol phosphate-glucose phosphotransferase

Protein in Trypanosoma brucei: Stock EATRO 1969, bloodstream [Kiaira 1989]; studied in [Njogu 1982]
Natural substrates and products in Trypanosoma brucei: glycerol 3-phosphate + D-glucose -> glycerol + D-glucose 6-phosphate (involved in anaerobic metabolism of sugars in bloodstream trypanosomes) [Kiaira 1989]
Substrates and products in Trypanosoma brucei: glycerol 3-phosphate + D-fructose -> ? (less effective than glucose, reaction with living Trypanosoma brucei in presence of salicylhydroxamic acid) [Kiaira 1989]; glycerol 3-phosphate + D-glucose -> glycerol + D-glucose 6-phosphate (reaction with living Trypanosoma brucei in presence of salicylhydroxamic acid) [Kiaira 1989]; glycerol 3-phosphate + D-mannose -> ? (reaction with living Trypanosoma brucei in presence of salicylhydroxamic acid) [Kiaira 1989]
Localisation in Trypanosoma brucei: glycosome membrane (probably associated with) [Kiaira 1989]
Purification in Trypanosoma brucei: stock EATRO 1969, bloodstream, partial [Kiaira 1989, Njogu 1982]
Organism in Trypanosoma brucei: Stock EATRO 1969, bloodstream [Njogu 1982]

References:
[Kiaira 1989] Kiaira, J.K.; Njogu, R.M. Evidence for glycerol 3-phosphate:glucose transphosphorylase activity in bloodstream Trypanosoma brucei brucei (1989), Int. J. Biochem., 21, 839-845.
[Njogu 1982] Njogu, R.M.; Kiaira, J.K Trypanosoma brucei: a quick method for separating blood-stream trypomastigotes from infected blood by differential osmotic lysis (1982), Comp. Biochem. Physiol. A, 71, 265-269.